Text mining of the figure suggests these Homo sapiens genes: IL2, IL4, IL5, TSLP, IL6, BRAF, RAF1, IL18, IL13, CCL7
Text mining of the figure suggests these Mus musculus genes: mc, Il2, Il4, Il5, Tslp, Il6, Braf, Raf1, Il18, Il13, Ccl7

Caption: Compound BRAF/RAF1 ablation in keratinocytes induces an imbalance in MAPK signaling, resulting in low ERK, high JNK activation. This causes early inside-outside barrier defects accompanied by reduced CDN1 expression (yellow arrows), followed by a breakdown of the immunological barrier and local as well as systemic allergic inflammation akin to atopic dermatitis, characterized by the presence of Th2 cytokines in the epidermis. The phenotype can be prevented by inhibiting the JNK pathway in Δ/Δep2 animals and cells, and phenocopied by inhibiting the ERK pathway in Raf1Δ/Δep animals. Systemic effects (lymph node involvement, circulating IgEs) are separated from local effect by a dashed line. B (B cells), T (T cells), Mc (Mast cells), D (dendritic cells).DOI: http://dx.doi.org/10.7554/eLife.14012.020
Paper: Epidermal RAF prevents allergic skin disease. Josipa Raguz, et al. eLife. 2016;5:e14012. PMC4951198, F10
Pathway figure: Molecular and physiological defects in mice lacking BRAF and RAF1 in the epidermis
